Pathway figure: A mouse model of heterogeneous, c-MYC-initiated prostate cancer with loss of Pten and p53
Paper: A mouse model of heterogeneous, c-MYC-initiated prostate cancer with loss of Pten and p53. Jongchan Kim, et al. Oncogene. 2012 Jan 19;31(3):322-332. PMC3179816, F8
Possible Homo sapiens genes, matched automatically to the figure's text: PTEN, MYC, TP53

Caption: c-MYC expression in the prostatic epithelium provokes a mild increase in proliferation and apoptosis. A majority of the c-MYC-expressing cells show no histological abnormality. At this stage, the p53 pathway is not activated. Next, c-MYC-expressing cells preferentially lose the Pten tumor suppressor leading to increased proliferation and progression to cancer. However, at this stage apoptosis is also evident due to activation of p53 pathway upon Pten loss. Selective pressure to avoid apoptosis promotes loss of p53, allowing cells to overcome apoptosis, resulting in development of aggressive prostate cancer.
